MNXR110696: ectoine hydro-lyase

Reaction: L-ectoine + H2O = (2S)-4-acetamido-2-aminobutanoate
Mass and charge balanced.
EC numbers: 4.2.1.108 (ectoine synthase)

The same reaction in each source database:
- KEGG R06979 (ectoine hydro-lyase): N(gamma)-Acetyldiaminobutyrate <=> H2O + Ectoine
- MetaCyc R103-RXN: (2S)-4-acetamido-2-aminobutanoate => ectoine + H2O
- Rhea 17281: (2S)-4-acetamido-2-aminobutanoate = L-ectoine + H2O
- ModelSEED rxn04788 (Ectoine hydro-lyase; 4-N-acetyl-L-2,4-diaminobutanoate hydro-lyase (L-ectoine-forming); EctC; L-ectoine synthase; N-acetyldiaminobutanoate dehydratase; N-acetyldiaminobutyrate dehydratase; N4-acetyl-L-2,4-diaminobutanoate hydro-lyase (L-ectoine-forming); R06979; ectoine synthase): N-gamma-Acetyldiaminobutyrate = H2O + Ectoine
